Biosynthetic pathway of mogrosides in S
A review of Siraitia grosvenorii: Applications, breeding, and biosynthesis of mogrosides. Zuliang Luo, et al. Chin Herb Med. 2026 Jan;18(1). PMC12828146, F3

Biosynthetic pathway of mogrosides in S. grosvenorii. MIE: mogroside IE, MIA: mogroside IA, MIIE: mogroside IIE, MIIA: mogroside IIA, MIIA1: mogroside IIA1, MIII: mogroside III, MIIIE: mogroside IIIE, MIIIA1: mogroside IIIA1, MIIIA2: mogroside IIIA2, SIA: siamenoside I, MIV: mogroside IV, MIVA: mogroside IVA, MIVX: mogroside IVX, MV: mogroside V, IMV: isomogroside V, MVI: mogroside VI. The arrows of different colors are only for the convenience of distinguishing the crisscrossing routes

Automatic matches of the figure's words to Homo sapiens gene names (unchecked): MVP, MVD, MIA
